Rbmy (MGI:MGI:104732)
GO-CAM causal activity model. Organism: Mus musculus.

Annotated activities:
- Rbmy acts causally upstream of or within hematopoietic progenitor cell differentiation [PMID 24029230]
Other statements:
- Rbmy (located in nucleus (part of spermatocyte)) [PMID 14611631]
- Rbmy (located in nucleus (part of spermatogonium)) [PMID 14611631]